(S)-3-(Imidazol-5-yl)lactate (cpd02383) in ModelSEED biochemistry

formula C6H7N2O3-, charge -1, mass 155.0; SMILES O=C([O-])[C@@H](O)Cc1c[nH]cn1; InChIKey ACZFBYCNAVEFLC-YFKPBYRVSA-N

Synonyms: (2S)-2-hydroxy-3-(1H-imidazol-5-yl)propanoate

KEGG C03817; ChEBI 57752

Consumed in:
- NAD + (S)-3-(Imidazol-5-yl)lactate <=> NADH + 2 H+ + Imidazole pyruvate (rxn02923, EC 1.1.1.111)
- NADP + (S)-3-(Imidazol-5-yl)lactate <=> NADPH + 2 H+ + Imidazole pyruvate (rxn02924, EC 1.1.1.111)